# Dermatan sulfate + H2O <=> Dermatan sulfate + G13041
KEGG reaction R07820

Equation
Dermatan sulfate + H2O <=> Dermatan sulfate + G13041

Compounds
  H2O (C00001, H2O)
  Dermatan sulfate (C00426, (C14H18NO11R3)n)

Pathways
  Glycosaminoglycan degradation (map00531)
  Metabolic pathways (map01100)

Modules
  Dermatan sulfate degradation (M00076)

Enzymes
  (EC 3.2.-.-)
